Simple genetic model of ethylene signaling
Ethylene signaling in plants. Brad M. Binder. J Biol Chem. 2020 May 29;295(22):7710-7725. PMC7261785, F1

Simple genetic model of ethylene signaling. In black is shown a model for ethylene signaling based on molecular genetic experiments in Arabidopsis. These experiments showed that ethylene signaling involves ethylene receptors (ETR1, ERS1, ETR2, EIN4, and ERS2), the protein kinase CTR1, and EIN2 that signals to the transcription factors EIN3, EIL1, and EIL2. These, in turn, signal to other transcription factors, such as the ERFs, leading to ethylene responses. This has long been considered the canonical signaling pathway. In this model, CTR1 is a negative regulator of signaling. Ethylene functions as an inverse agonist, where it inhibits the receptors, which leads to lower activity of CTR1 releasing downstream components from inhibition by CTR1. More recent evidence has shown the existence of an alternative, “noncanonical” pathway (in gray), where ETR1 signals to histidine-containing AHPs and then to ARRs to modulate responses to ethylene.
